MNXR181263: alcohol dehydrogenase [NAD(P)+]

Reaction: NADH (MNXM10) + H(+) (MNXM1) + (S)-(-)-citronellal (MNXM6560) = (R)-(+)-citronellol (MNXM1370708) + NAD(+) (MNXM8)
Mass and charge balanced.
Compounds:
- NADH (MNXM10; chebi:57945), C21H27N7O14P2, charge -2, SMILES NC(=O)C1=CN([C@@H]2O[C@H](COP(=O)([O-])OP(=O)([O-])OC[C@H]3O[C@@H](N4C=NC5=C4N=CN=C5N)[C@H](O)[C@@H]3O)[C@@H](O)[C@H]2O)C=CC1
- H(+) (MNXM1; mnx:PROTON), H, charge 1, SMILES [H+]
- (S)-(-)-citronellal (MNXM6560; chebi:368), C10H18O, charge 0, SMILES CC(C)=CCC[C@H](C)CC=O
- (R)-(+)-citronellol (MNXM1370708; chebi:10360), C10H20O, charge 0, SMILES CC(C)=CCC[C@@H](C)CCO
- NAD(+) (MNXM8; chebi:57540), C21H26N7O14P2, charge -1, SMILES NC(=O)C1=CC=C[N+]([C@@H]2O[C@H](COP(=O)([O-])OP(=O)([O-])OC[C@H]3O[C@@H](N4C=NC5=C4N=CN=C5N)[C@H](O)[C@@H]3O)[C@@H](O)[C@H]2O)=C1
EC numbers: 1.1.1.71 (alcohol dehydrogenase [NAD(P)(+)])

The same reaction in each source database:
- ModelSEED rxn35928 (alcohol dehydrogenase [NAD(P)+]; ALCOHOL-DEHYDROGENASE-NADP+-RXN.c.metaexp.CPD-12877_CPD-7986_NAD_NADH; alcohol dehydrogenase [NAD(P)]; alcohol:NAD(P)+ oxidoreductase; aldehyde reductase (NADPH/NADH); retinal reductase): NAD + beta-Citronellol = NADH + H+ + (S)-(-)-Citronellal
